Reaction: NADP(+) + nerol = decanal + NADPH
Not balanced or not checked.

The same reaction in each source database:
- ModelSEED: NADP + 3 H+ + Nerol = NADPH + Decanal

Names: alcohol dehydrogenase [NAD(P)+]; ALCOHOL-DEHYDROGENASE-NADP+-RXN.c.metaexp.CPD-7978_CPD-8490_NADP_NADPH; alcohol dehydrogenase [NAD(P)]; alcohol:NAD(P)+ oxidoreductase; aldehyde reductase (NADPH/NADH); retinal reductase; alcohol dehydrogenase [NAD(P)(+)]
EC numbers: 1.1.1.71 (alcohol dehydrogenase [NAD(P)(+)])
Source identifiers: ModelSEED rxn36163
MetaNetX MNXR181490
